Relations of Homo sapiens ZKSCAN8 in PhosphoSitePlus, through Pathway Commons

ZKSCAN8 has its phosphorylation controlled by CDKL5 [PMID 34605059].